Ortholog: pyochelin biosynthesis protein PchG
KEGG ortholog K12241
Symbol: pchG

Pathways
* Biosynthesis of siderophore group nonribosomal peptides (map01053)

Functional classification
* KEGG Orthology (KO) > Brite Hierarchies > Protein families: metabolism > Polyketide biosynthesis proteins
* Polyketide biosynthesis proteins > Nonribosomal peptide tailoring proteins > Reductase

Genes in model organisms
* Pseudomonas aeruginosa PAO1: pchG

References
* Reimmann C et al. Essential PchG-dependent reduction in pyochelin biosynthesis of Pseudomonas aeruginosa. J Bacteriol 183:813-20 (2001) doi:10.1128/JB.183.3.813-820.2001
